Ortholog: pre-mRNA-splicing factor 38B
KEGG ortholog K12850
Symbol: PRPF38B

[Pathways]
Spliceosome (map03040)

[Functional classification]
KEGG Orthology (KO) > Brite Hierarchies > Protein families: genetic information processing > Spliceosome
Spliceosome > Complex B > U4/U6.U5 tri-snRNP components > U4/U6.U5 tri-snRNP related factors

[Genes in model organisms]
Homo sapiens (human): PRPF38B
Mus musculus (house mouse): Prpf38b
Drosophila melanogaster (fruit fly): CG1622
Caenorhabditis elegans (nematode): Y108G3AL.2
Arabidopsis thaliana (thale cress): ATSRL1
Rattus norvegicus (rat): Prpf38b
Danio rerio (zebrafish): prpf38b
Oryza sativa japonica (Japanese rice): 107281411, 4337972

[References]
Liang C et al. Identification of UHRF1/2 as new N-methylpurine DNA glycosylase-interacting proteins. Biochem Biophys Res Commun 433:415-9 (2013) doi:10.1016/j.bbrc.2013.02.126
